esuprone
organism not stated, Comparative Toxicogenomics Database, MeSH C107376

Esuprone results in decreased activity of protein:
- MAOA (PMID 21923181)
